PET8 (SGD:S000004948)
GO-CAM causal activity model. Organism: Saccharomyces cerevisiae S288C.

Annotated activities:
- PET8 has S-adenosyl-L-methionine transmembrane transporter activity [PMID 14609944]
- PET8 acts in S-adenosyl-L-methionine transport [PMID 14609944]
Other statements:
- PET8 (located in mitochondrion) [PMID 14576278]